Lipid IV(A) biosynthesis in Azotobacter vinelandii (strain DJ / ATCC BAA-1303)

Class: Glycolipid biosynthesis

Sub-pathway: lipid IV(A) from (3R)-3-hydroxytetradecanoyl-[acyl-carrier-protein] and UDP-N-acetyl-alpha-D-glucosamine
Step 1 of 6: Acyl-[acyl-carrier-protein]--UDP-N-acetylglucosamine O-acyltransferase, gene lpxA (Avin_38870), UniProt C1DST4, EC 2.3.1.129
  a (3R)-hydroxyacyl-[ACP] + UDP-N-acetyl-alpha-D-glucosamine = a UDP-3-O-[(3R)-3-hydroxyacyl]-N-acetyl-alpha-D-glucosamine + holo-[ACP] [RHEA:67812]
  Location: Cytoplasm
  Function: Involved in the biosynthesis of lipid A, a phosphorylated glycolipid that anchors the lipopolysaccharide to the outer membrane of the cell.
  Evidence for the pathway: by sequence model
Step 2 of 6: UDP-3-O-acyl-N-acetylglucosamine deacetylase, gene lpxC (Avin_13320), UniProt C1DQA6, EC 3.5.1.108
  a UDP-3-O-[(3R)-3-hydroxyacyl]-N-acetyl-alpha-D-glucosamine + H2O = a UDP-3-O-[(3R)-3-hydroxyacyl]-alpha-D-glucosamine + acetate [RHEA:67816]
  Cofactors: Zn(2+)
  Evidence for the pathway: by sequence model
Step 4 of 6: UDP-2,3-diacylglucosamine hydrolase, gene lpxH (Avin_23500), UniProt C1DHE3, EC 3.6.1.54
  UDP-2-N,3-O-bis[(3R)-3-hydroxytetradecanoyl]-alpha-D-glucosamine + H2O = 2-N,3-O-bis[(3R)-3-hydroxytetradecanoyl]-alpha-D-glucosaminyl 1-phosphate + UMP + 2 H(+) [RHEA:25213]
  Cofactors: Mn(2+)
  Location: Cell inner membrane; Peripheral membrane protein; Cytoplasmic side
  Evidence for the pathway: by sequence model
Step 6 of 6: Tetraacyldisaccharide 4'-kinase, gene lpxK (Avin_14760), UniProt C1DR19, EC 2.7.1.130
  a lipid A disaccharide + ATP = a lipid IVA + ADP + H(+) [RHEA:67840]
  Function: Transfers the gamma-phosphate of ATP to the 4'-position of a tetraacyldisaccharide 1-phosphate intermediate (termed DS-1-P) to form tetraacyldisaccharide 1,4'-bis-phosphate (lipid IVA).
  Evidence for the pathway: by sequence model
